Pathway: tetrahydrofolate interconversion
Organism: Escherichia coli O7:K1 (strain IAI39 / ExPEC)

Class: One-carbon metabolism

Member: Bifunctional protein FolD, gene folD (ECIAI39_0494), UniProt B7NL23, EC 1.5.1.5, 3.5.4.9
  (6R)-5,10-methylene-5,6,7,8-tetrahydrofolate + NADP(+) = (6R)-5,10-methenyltetrahydrofolate + NADPH [RHEA:22812]
  (6R)-5,10-methenyltetrahydrofolate + H2O = (6R)-10-formyltetrahydrofolate + H(+) [RHEA:23700]
  Function: Catalyzes the oxidation of 5,10-methylenetetrahydrofolate to 5,10-methenyltetrahydrofolate and then the hydrolysis of 5,10-methenyltetrahydrofolate to 10-formyltetrahydrofolate.
  Evidence for the pathway: by sequence model
Member: Serine hydroxymethyltransferase, gene glyA (ECIAI39_2754), UniProt B7NRK2, EC 2.1.2.1
  (6R)-5,10-methylene-5,6,7,8-tetrahydrofolate + glycine + H2O = (6S)-5,6,7,8-tetrahydrofolate + L-serine [RHEA:15481]
  Cofactors: pyridoxal 5'-phosphate
  Location: Cytoplasm
  Evidence for the pathway: by sequence model
